Viral Messenger RNA Synthesis

Organism: Homo sapiens
Source: Reactome R-HSA-168325; GO: viral transcription (GO:0019083)

Parent pathway: Influenza Viral RNA Transcription and Replication

Like the mRNAs of the host cell, influenza virus mRNAs are capped and polyadenylated (reviewed in Neumann, 2004). The methylated caps, however, are scavenged from host cell mRNAs and serve as primers for viral RNA synthesis, a process termed 'cap-snatching' (Krug, 1981; Hagen, 1994). The PB2 polymerase protein binds the cap, activating endonucleolytic cleavage of the host mRNA by PB1. The 3' poly-A tracts on viral messages are generated by polymerase stuttering on poly-U tracts near the 5' end of the template vRNA (Robertson, 1981; Zheng, 1999). The second process allows polyadenylation of viral mRNAs when the host cell polyadenylation process has been inhibited (Engelhardt, 2006; Amorim, 2006). Notably, early transcripts (including NP and NS1) accumulate in the cytoplasm before late transcripts (M1, HA, and NS2), and in varying abundances, suggesting additional control mechanisms regulating viral gene expression (Shapiro, 1987; Hatada, 1989; Amorim, 2006).
References, PMID: 3806797, 6269803, 15298169, 7241649, 2760014, 10233995, 16806605, 8107213, 16933365

Steps in order:

(1) Assembly of an Active Transcription Complex
The 5' end of the vRNA associates with a binding site on the PB1 subunit of the viral RNA polymerase, distinct from the 3' vRNA binding site, which is subsequenty bound forming a loop. These binding events set off allosteric conformational changes in the trimeric polymerase complex that induce PB2 binding of the methylated cap on a host pre-mRNA (Plotch, 1981; Cianci, 1995; Li, 1998; Brownlee, 2002; Kolpashchikov, 2004). PB2 amino acids 242-282 and 538-577 are involved in cap binding (Honda, 1999). Direct or indirect interaction with active, transcribing host RNA polymerase II is thought to supply host mRNA for the caps (Bouloy, 1978; Engelhardt, 2005).
Mature intronless transcript derived mRNA + vRNA (Genomic):NP Complex + Viral Polymerase → vRNA Transcription Complex
Takes place in: nucleoplasm
Activated by: RNA Polymerase II (phosphorylated):TFIIF:capped pre-mRNA | NP
Where:
  vRNA (Genomic):NP Complex = complex of vRNA (genomic), 24 NP
  vRNA (genomic) = any of Genomic RNA Segment 1 (Unknown), Genomic RNA Segment 2 (Unknown), Genomic RNA Segment 3 (Unknown), Genomic RNA Segment 4 (Unknown), Genomic RNA Segment 5 (Unknown), Genomic RNA Segment 6 (Unknown), Genomic RNA Segment 7 (Unknown), Genomic RNA Segment 8 (NS)
  Viral Polymerase = complex of PA, PB2, PB1
  vRNA Transcription Complex = complex of Mature intronless transcript derived mRNA, vRNA (Genomic):NP Complex, Viral Polymerase
  RNA Polymerase II (phosphorylated):TFIIF:capped pre-mRNA = complex of capped pre-mRNA, RNA polymerase II (phosphorylated):TFIIF complex
  RNA polymerase II (phosphorylated):TFIIF complex = complex of TFIIF, RNA Polymerase II holoenzyme complex (phosphorylated)
  TFIIF = complex of GTF2F2, GTF2F1
  RNA Polymerase II holoenzyme complex (phosphorylated) = complex of POLR2J, POLR2G, POLR2H, POLR2E, POLR2L, POLR2B, POLR2K, POLR2I, POLR2D, POLR2C, POLR2F, p-S5(CTD)-POLR2A
  p-S5(CTD)-POLR2A: with O-phospho-L-serine at 1843, O-phospho-L-serine at 1850, O-phospho-L-serine at 1857, O-phospho-L-serine at 1864, O-phospho-L-serine at 1871, O-phospho-L-serine at 1878, O-phospho-L-serine at 1892, O-phospho-L-serine at 1899, O-phospho-L-serine at 1906, O-phospho-L-serine at 1913, O-phospho-L-serine at 1920, O-phospho-L-serine at 1927, O-phospho-L-serine at 1934
References, PMID: 10526235, 15827195, 7769657, 15134462, 9755184, 283399, 12072510, 6261960
Follows, from another pathway: Viral Polymerase Assembly (in vRNP Assembly); NP binds vRNA (in vRNP Assembly)
Next: step 2

(2) Priming and Initiation of Transcription
The host cell mRNA bound to viral RNA polymerase PB2 subunit is cleaved by the viral RNA polymerase PB1 subunit's endonuclease activity, and the capped 5' end plus 10-13 nucleotides of the host mRNA remains bound to the polymerase complex (Plotch, 1981; Krug, 1981; Hagen, 1994; Cianci, 1995, Li, 1998; Li, 2001). Viral mRNA may be protected against cap-snatching by the polymerase complex itself, which tightly binds capped viral mRNA (Shih, 1996). A guanine residue, complementary to a cytosine in the vRNA, is added to the host-derived cap, catalyzed by the RNA polymerase activity of the PB1 viral RNA polymerase subunit (Beaton, 1981; Toyoda, 1986).
vRNA Transcription Complex → Initiated vRNA Transcription Complex + Mature intronless transcript derived mRNA with m7G cap removed
Takes place in: nucleoplasm
Catalysed by: Viral Polymerase, RNA-directed RNA polymerase activity (EC 2.7.7.48)
Where:
  Initiated vRNA Transcription Complex = complex of m7G cap, vRNA (Genomic):NP Complex, Viral Polymerase
  m7G cap = 7-methylguanosine 5'-phosphate(1+)
References, PMID: 8879132, 7301581, 9755184, 6269803, 11296240, 6261960, 8107213, 8955065
Next: step 3

(3) Elongation, Polyadenylation and Termination
Catalyzed by the RNA polymerase activity of the viral PB1 subunit, an mRNA complementary to the bound vRNA is synthesized (Plotch, 1977). PA and PB2 move down the growing mRNA in complex with PB1, with PB2 possibly dissociating from the cap (Braam, 1983). However, the 5’ end of the vRNA may remain bound during elongation as the template is threaded through in a 3’ to 5’ direction until a polyadenylation signal is encountered (Poon, 1998; Zheng, 1999).
A poly-uridine sequence motif, consisting in most cases of 5-7 U residues, abuts the "panhandle" duplex structure in the vRNA; this sequence is approximately 16 nucleotides from the 5' end of this RNA duplex structure within the vRNA promoter. Encountering this signal, the viral RNA polymerase stutters, leading to the synthesis of a poly-A tail on the viral mRNA (Robertson, 1981; Luo, 1991; Li,1994; Poon, 1998; Zheng et al. 1999).
NTP(4-) + Initiated vRNA Transcription Complex → viral mRNA + vRNA (Genomic):NP Complex + Viral Polymerase
Takes place in: nucleoplasm
Catalysed by: Viral Polymerase, RNA-directed RNA polymerase activity (EC 2.7.7.48)
Where:
  NTP(4-) = nucleoside 5'-triphoshate(4-)
  viral mRNA = any of HA mRNA (Unknown), M1 mRNA (Unknown), M2 mRNA (Unknown), NA mRNA (Unknown), NP mRNA (Unknown), NS1 mRNA, NS2 mRNA (Unknown), P1 mRNA (Unknown), PA mRNA (Unknown)
References, PMID: 6616622, 9733864, 7507179, 7241649, 10233995, 833924, 2033659
Next: step 6, step 4

(4) Viral mRNA Splicing (M, NS segments)
The viral polymerase complex produces positive-sense viral mRNA with host-cell derived 5' methyl caps. Alternately spliced mRNA transcribed from M and NS vRNA segments 7 and 8, producing the spliced mRNA for M2 and NEP/NS2, respectively, are thought to be coupled to the cellular splicing and export mechanisms (Lamb, 1980; Lamb, 1981; Chen, 2000; Li, 2001). As segments 7 and 8 each encode two proteins, splicing must be regulated allowing for alternative mRNAs, with the spliced products in the minority (approximately 10%). M1 splicing may be regulated by the viral polymerase and the cellular SR splicing protein SF2/ASF (Shih, 1995; Shih, 1996); while NS1 splicing appears to be regulated by the viral mRNA intrinsically (Alonso-Caplen, 1991; Valcarel, 1991).
NS1 mRNA + M1 mRNA (Unknown) → NS2 mRNA (Unknown) + M2 mRNA (Unknown)
Takes place in: nucleoplasm
References, PMID: 1710647, 7541537, 1824958, 6945577, 10920397, 8895585, 6246509, 11421366
Next: step 5

(5) Export of Spliced Viral mRNA
In the cases of spliced, polyadenylated mRNA transcribed from M (segment 7) and NS (segment 8) vRNA templates (producing the spliced mRNA for M2 and NS2/NEP, respectively), export may be coupled to aspects of the cellular splicing and export mechanisms (Chen, 2000; Alonso-Caplan et al, 1992; Amorim, 2006). Simultaneously, the export of cellular mRNA appear to be inhibited by the viral NS1 protein, which binds to the cellular cleavage and polyadenylation specificity factor (CPSF), preventing polyadenylation and completion of pre-mRNA processing (Nemerof et al., 1998; Fortes, 1994; Lu, 1994; Li, 2001).
NS2 mRNA (Unknown) [nucleoplasm] + M2 mRNA (Unknown) [nucleoplasm] → NS2 mRNA (Unknown) [cytosol] + M2 mRNA (Unknown) [cytosol]
Catalysed by: Nuclear Pore Complex (NPC) [nuclear envelope], structural constituent of nuclear pore
Where:
  Nuclear Pore Complex (NPC) = complex of 16 NUP210, 32 Nup107-160 complex, 32 Nup62 Complex, 32 Nup93 complex, 16 Tpr, 16 POM121, 32 Nup50, 8 Nup153, 8 AAAS(1-546), 8 Nup214, 48 RAE1, 8 NUP98, 16 Nup188, 8 RANBP2, 16 NUPL2 (NUP42), 32 NDC1, 32 Nup88, 16 SEH1L-2
  Nup107-160 complex = complex of Nup107, SEC13, NUP98-5, Nup37, Nup133, SEH1L-1, Nup85, Nup160, Nup43
  Nup62 Complex = complex of Nup62, Nup54, NUP58
  NUP58 = any of NUP58-1, NUP58-2
  Nup93 complex = complex of Nup93, NUP35, Nup205, Nup155
  POM121 = any of POM121, POM121C
  NUP98 = any of NUP98-4, NUP98-3
References, PMID: 1531330, 8313914, 7958859, 10920397, 9651582, 11421366

(6) Viral mRNA Export
The viral polymerase complex produces positive-sense viral mRNA with host-cell derived 5' methyl caps. Capped viral mRNAs are selectively exported from the host cell nucleus through a currently unclear mechanism that may rely on components of the host cell mRNA export machinery (Chen, 2000; Engelhardt, 2006). Polyadenylation of viral mRNA appears be required for influenza mRNA export (Poon, 2000). A coupling of viral mRNA export with cellular pre-mRNA processing complexes, recruited by phosphorylation of host RNA polymerase II C-terminal domain which interacts with the viral polymerase (Engelhardt, 2005), has been proposed as controlling the export of a subset (M1, HA, and NS1, but not NP) of viral mRNA from the nucleus (Amorim, 2007).
viral mRNA [nucleoplasm] → viral mRNA [cytosol]
Catalysed by: Nuclear Pore Complex (NPC) [nuclear envelope], structural constituent of nuclear pore
References, PMID: 15827195, 10590131, 17132145, 10920397, 16933365

Genes (44): AAAS, GTF2F1, GTF2F2, NDC1, NUP107, NUP133, NUP153, NUP155, NUP160, NUP188, NUP205, NUP210, NUP214, NUP35, NUP37, NUP42, NUP43, NUP50, NUP54, NUP58, NUP62, NUP85, NUP88, NUP93, NUP98, POLR2A, POLR2B, POLR2C, POLR2D, POLR2E, POLR2F, POLR2G, POLR2H, POLR2I, POLR2J, POLR2K, POLR2L, POM121, POM121C, RAE1, RANBP2, SEC13, SEH1L, TPR
Influenza A virus genes: NS, Unknown
Influenza A virus (A/Puerto Rico/8/1934(H1N1)) genes: NP, PA, PB1, PB2